ACTN3 (actinin, alpha 3)
Signalling relations curated in SPIKE. Organism: Homo sapiens.

Member of: Actinin (family); focal adhesion (complex)
Interacts with: CDC73 (Y2H) [PMID 18687124]; ACTN2 (IP) [PMID 16713569]; ADORA2A (Y2H) [PMID 12837758]